Reaction: 4alpha-carboxy-4beta,14alpha-dimethyl-9beta,19-cyclo-5alpha-ergost-24(24(1))-en-3beta-ol + FERROCYTOCHROME-B5 + NAD(+) + H2O = NADH + 4alpha-formyl,4beta,14alpha-dimethyl-9beta,19-cyclo-5alpha-ergost-24(24(1))-en-3beta-ol + FERRICYTOCHROME-B5 + O2
Not balanced or not checked.
Compounds:
- 4alpha-carboxy-4beta,14alpha-dimethyl-9beta,19-cyclo-5alpha-ergost-24(24(1))-en-3beta-ol (MNXM10245; chebi:142916), C31H49O3, charge -1, SMILES C=C(CC[C@@H](C)[C@H]1CC[C@@]2(C)[C@@H]3CC[C@H]4[C@](C)(C(=O)[O-])[C@@H](O)CC[C@@]45C[C@@]35CC[C@]12C)C(C)C
- FERROCYTOCHROME-B5 (MNXM726613; seedM:cpd27031), C34H30FeN4O4*, charge -2, SMILES [*][Fe-2]123N4C5=CC6=C(C=C)C(C)=C(C=C7C(C)=C(CCC(=O)[O-])C(=[N+]71)[CH+]C1=C(CCC(=O)[O-])C(C)=C(C=C4C(C=C)=C5C)N12)N63
- NAD(+) (MNXM8; chebi:57540), C21H26N7O14P2, charge -1, SMILES NC(=O)C1=CC=C[N+]([C@@H]2O[C@H](COP(=O)([O-])OP(=O)([O-])OC[C@H]3O[C@@H](N4C=NC5=C4N=CN=C5N)[C@H](O)[C@@H]3O)[C@@H](O)[C@H]2O)=C1
- H2O (WATER; mnx:WATER), H2O, charge 0, SMILES [H]O[H]
- NADH (MNXM10; chebi:57945), C21H27N7O14P2, charge -2, SMILES NC(=O)C1=CN([C@@H]2O[C@H](COP(=O)([O-])OP(=O)([O-])OC[C@H]3O[C@@H](N4C=NC5=C4N=CN=C5N)[C@H](O)[C@@H]3O)[C@@H](O)[C@H]2O)C=CC1
- 4alpha-formyl,4beta,14alpha-dimethyl-9beta,19-cyclo-5alpha-ergost-24(24(1))-en-3beta-ol (MNXM726077; chebi:142918), C31H50O2, charge 0, SMILES C=C(CC[C@@H](C)[C@H]1CC[C@@]2(C)[C@@H]3CC[C@H]4[C@](C)(C=O)[C@@H](O)CC[C@@]45C[C@@]35CC[C@]12C)C(C)C
- FERRICYTOCHROME-B5 (MNXM726595; seedM:cpd27029), C34H30FeN4O4*, charge -1, SMILES [*][Fe-]123N4C5=CC6=C(C=C)C(C)=C(C=C7C(C)=C(CCC(=O)[O-])C(=[N+]71)[CH+]C1=C(CCC(=O)[O-])C(C)=C(C=C4C(C=C)=C5C)N12)N63
- O2 (MNXM735438; chebi:15379), O2, charge 0, SMILES O=O

The same reaction in each source database:
- ModelSEED: NADH + O2 + 4alpha-formyl,4beta,14alpha-dimethyl-9beta,19-cyclo-5alpha-ergost-24(241)-en-3beta-ol + FERRICYTOCHROME-B5 = H2O + NAD + 4alpha-carboxy-4beta,14alpha-dimethyl-9beta,19-cyclo-5alpha-ergost-24(241)-en-3beta-ol + FERROCYTOCHROME-B5

Names: RXN-11927.c
EC numbers: 1.14.13.-
Source identifiers: ModelSEED rxn22238
MetaNetX MNXR176209
